# β-catenin

Ligands:
zolucatetide (inhibitor, binding; pIC50 7.3; human; Protein-protein interaction inhibitor for β-catenin/TCF4 binding)
compound 41 [PMID: 36630177] (binding; pKd 6.6; human; PMID 36630177)